Enzyme: Transferred to 1.16.9.1
EC 1.16.98.1
Class: Oxidoreductases > Oxidizing metal ions > With other, known, physiological acceptors

Comment
  Transferred entry: Now EC 1.16.9.1 iron:rusticyanin reductase

History
  EC 1.16.98.1 created 2011, deleted 2011
